Automatic matches of the figure's words to Homo sapiens gene names (unchecked): CTNNB1, EGFR, FAS, FADD, STAT3
Automatic matches of the figure's words to Mus musculus gene names (unchecked): Ctnnb1, Egfr, Fas, Fadd, Stat3

Caption: Icariin, icaritin, and icariside II exert apoptotic effects through multiple mechanisms, which include the inhibition of β-catenin-dependent signaling, EGFR signaling, MAPK/ERK signaling, PI3K/Akt signaling, JAK/STAT3 signaling, and COX-2/PGE2signaling. The activated pathways are such as ROS/JNK dependent mitochondria pathway, FAS-dependent apoptosis, JNK1 signaling, ERS signaling and ERK1/2 signaling. PI3K/Akt signaling can also be activated to inactivate JAK/STAT pathway.
Paper: Anti-Cancer Properties of the Naturally Occurring Aphrodisiacs: Icariin and Its Derivatives. Hui-Li Tan, et al. Front Pharmacol. 2016;7:191. PMC4925704, F2
Pathway figure: Anti-Cancer Properties of the Naturally Occurring Aphrodisiacs: Icariin and Its Derivatives
